MNXR191859: dehydroascorbate reductase

Reaction: L-dehydroascorbate + H(+) + NADPH = NADP(+) + L-ascorbate
Mass and charge balanced.
Compounds:
- L-dehydroascorbate (MNXM1108063; chebi:58539), C6H5O6, charge -1, SMILES O=C1O[C-]([C@@H](O)CO)C(=O)C1=O
- H(+) (MNXM1; mnx:PROTON), H, charge 1, SMILES [H+]
- NADPH (MNXM738702; chebi:57783), C21H26N7O17P3, charge -4, SMILES NC(=O)C1=CN([C@@H]2O[C@H](COP(=O)([O-])OP(=O)([O-])OC[C@H]3O[C@@H](N4C=NC5=C4N=CN=C5N)[C@H](OP(=O)([O-])[O-])[C@@H]3O)[C@@H](O)[C@H]2O)C=CC1
- NADP(+) (MNXM5; chebi:58349), C21H25N7O17P3, charge -3, SMILES NC(=O)C1=CC=C[N+]([C@@H]2O[C@H](COP(=O)([O-])OP(=O)([O-])OC[C@H]3O[C@@H](N4C=NC5=C4N=CN=C5N)[C@H](OP(=O)([O-])[O-])[C@@H]3O)[C@@H](O)[C@H]2O)=C1
- L-ascorbate (MNXM727871; chebi:38290), C6H7O6, charge -1, SMILES O=C1O[C@H]([C@@H](O)CO)C([O-])=C1O

The same reaction in each source database:
- MetaCyc RXN-10980 (dehydroascorbate reductase): L-ascorbate + NADP+ <=> dehydroascorbate + NADPH + H+
